Candidate Homo sapiens genes, from OCR of the figure and alias matching: CGAS, IRF3, SEC24C, HK2

Caption: The Versatile Mechanisms of STING. ①cGAS-STING signaling pathway. The cGAS recognizes endogenous viral reverse-transcribed DNA or its DNA (from mitochondria or tumor cells). cGAS recognizes the DNA and then synthesizes the second messenger, 2′3'-cGAMP, which activates STING. The translocation of STING from the endoplasmic reticulum to the Golgi apparatus is a prerequisite for its involvement in downstream signaling and the regulation of IFN-I transcription. Activated STING recruits and activates TBK1, which phosphorylates IRF3. Subsequently, phosphorylated IRF3 forms a dimer and translocate to the nucleus, where it initiates the expression of immunomodulatory factors such as IFN-I. ② STING and cellular autophagy. DNA from pathogens or damaged cells activates cGAS to synthesize cGAMP. cGAMP binds to STING and triggers the translocation of STING from the ER to the ERGIC and the Golgi apparatus, a process that is dependent on SAR1, SEC24C. The ERGIC, which contains STING, serves as a membrane source for LC3 recruit and lipolysis through a WIPI2-dependent mechanism. The LC3-positive membranes target DNA and pathogens to autophagosomes, which subsequently fuse with lysosomes. Accumulation of STING in lysosomes leads to lysosomal membrane permeabilization, which in turn leads to lysosome-dependent cell death. ③: STING and endoplasmic reticulum stress Certain mutations in STING disrupt calcium homeostasis in T cells, which induces ER stress, leading to cell death. ④: STING and cellular metabolism. STING binds to hexokinase 2 (HK2), the rate-limiting enzyme of glycolysis, and restricts the mitochondrial localization of HK2, thereby inhibiting its activity and, consequently, the process of glycolysis. ERV, Endogenous Retrovirus; ER, Endoplasmic reticulum; ERGIC, The ER-Golgi intermediate compart; COP I, coat protein I; COP II, coat protein II; VDAC, voltage-dependent anion channel
Paper: cGAS-STING pathway mediates activation of dendritic cell sensing of immunogenic tumors. Guohao Li, et al. Cell Mol Life Sci. 2024 Dec;81(1). PMC10957617, F3
Pathway figure: Versatile Mechanisms of STING
